A glycan

[Properties]
Mass: 1637.5 (Cer)
Composition: (Gal)3 (Glc)1 (GlcNAc)2 (Neu5Ac)2 (Cer)1

This glycan is DSLN-neohex-Cer.
KEGG glycan G01408
Also called: (Gal)3 (Glc)1 (GlcNAc)2 (Neu5Ac)2 (Cer)1

[Cross-references]
CCSD
:
1450
14421
28512
29278
GlyTouCan:
G86388AX
JCGGDB:
JCGG-STR024609
